MNXR109939: alpha-N-acetylgalactosaminide alpha-2,6-sialyltransferase

Reaction: CMP (MNXM1103302) + G00027 (MNXM13329) = CMP-N-acetylneuraminate (MNXM728327) + Sialyl T antigen (MNXM734036)
Not balanced or not checked.
Compounds:
- CMP (MNXM1103302; chebi:60377), C9H12N3O8P, charge -2, SMILES NC1=NC(=O)N([C@@H]2O[C@H](COP(=O)([O-])[O-])[C@@H](O)[C@H]2O)C=C1
- G00027 (MNXM13329; keggG:G00027)
- CMP-N-acetylneuraminate (MNXM728327; keggG:G10616)
- Sialyl T antigen (MNXM734036; keggG:G00026)
EC numbers: 2.4.3.3 (alpha-N-acetylgalactosaminide alpha-2,6-sialyltransferase); 2.4.3.7 (alpha-N-acetylneuraminyl-2,3-beta-galactosyl-1,3-N-acetylgalactosaminide 6-alpha-sialyltransferase)

The same reaction in each source database:
- KEGG R05914: CMP-N-acetylneuraminate + Sialyl T antigen <=> CMP + G00027
